SynGO synapse annotation of Canx
GO-CAM causal activity model. Organism: Mus musculus.
Rationale: Increased endocytosis in the absence of Calnexin in cultured cells (mouse neuroblastoma) and neurons. Significantly increased numbers of synaptic vesicles in cerebellar synapses (Fig. 2e-f). Formally the authors demonstrate in non-neuronal cells that Calnexin is an involved in regulating endocytosis by inhibiting transferrin uptake (Fig. 3). From the KO phenotype one can conclude that endocytosis of synaptic vesicles is also affected. 14/3/2017 Pim - Literal: "Here we showed that the calnexin C-tail is a potent inhibitor of endocytosis in neuronal cells indicating a functional specialization of calnexin domains. " - EM: "For electron microscopy analysis, 7-day old mice were euthanized by decapitation and their cerebella were taken.". Experimental description: Cerebellum was isolated from a 7-day-old mouse, cut into small pieces and digested in trypsin for 12 min at 37°C. p. - EM: "For electron microscopy analysis, 7-day old mice were euthanized by decapitation and their cerebella were taken."
Gene products: Canx

Annotated activities:
1. activity of Canx [cell-based assay, electron microscopy, knockout: PMID 21747946]
   part of: synaptic vesicle endocytosis (occurs in cerebellum) [PMID 21747946]